DiffuseToCluster_WCoopDense (Virtual Cell model, repository lanceman999/dynamin_model)

cloned from 'Fig7fast' owned by user osmanjhuedu
cloned from 'CSHL 2012 Exercise 7' owned by user ion
cloned from 'CSH_2010_circadian_clock_ODEonly' owned by user les
cloned from 'CSH_2010_circadian_clock' owned by user boris
Minimal model of circadian clock, Vilar et al., PNAS (2002)

Compartments: EC; cell; PM

Species
- C [PM]: initial (((((x - 0.28) ^ 2.0) + ((y - 0.28) ^ 2.0)) >= 0.0092) * 4.86)
- A [cell]: initial 9.9
- AC [PM]: initial 150
- Dcluster [PM]: initial (((((x - 0.28) ^ 2.0) + ((y - 0.28) ^ 2.0)) <= 0.0092) * 206.7)
- AD [PM]: initial 0
- ACD [PM]: initial 0

Reactions
1. r1: A [cell] + C [PM] <=> AC [PM]
   rate = (((Kf * A) * C) - (Kr * AC))
   with Kf = kfrev s-1.uM-1, Kr = kbrev s-1
   in PM
2. r0: A [cell] + Dcluster [PM] <=> AD [PM]
   rate = (((Kf * A) * Dcluster) - (Kr * AD))
   with Kf = kmem s-1.uM-1, Kr = 0 s-1
   in PM
3. r10: AC [PM] + Dcluster [PM] <=> ACD [PM]
   rate = (((Kf * AC) * Dcluster) - (Kr * ACD))
   with Kf = (kmem / 602.0 / 0.01) um2.s-1.molecules-1, Kr = 0 s-1
   in PM
4. r3: ACD [PM] + AC [PM] <=> ACD [PM] + ACD [PM]
   rate = (((Kf * ACD) * AC) - ((Kr * ACD) * ACD))
   with Kf = (kDydy / 602.0 / 0.01) um2.s-1.molecules-1, Kr = 0 um2.s-1.molecules-1
   in PM
5. r4: AD [PM] + AC [PM] <=> AD [PM] + ACD [PM]
   rate = (((Kf * AD) * AC) - ((Kr * AD) * ACD))
   with Kf = (kDydy / 602.0 / 0.01) um2.s-1.molecules-1, Kr = 0 um2.s-1.molecules-1
   in PM
6. r5: ACD [PM] + A [cell] <=> ACD [PM] + AD [PM]
   rate = (((Kf * ACD) * A) - ((Kr * ACD) * AD))
   with Kf = kDydy s-1.uM-1, Kr = 0 um2.s-1.molecules-1
   in PM
7. r2: AD [PM] + A [cell] <=> AD [PM] + AD [PM]
   rate = (((Kf * AD) * A) - ((Kr * AD) * AD))
   with Kf = kDydy s-1.uM-1, Kr = 0 um2.s-1.molecules-1
   in PM

Parameters
common_delta_A = 1 s-1; DA = 27.7 um2.s-1; DB = 39 um2.s-1; DC = 0.8 um2.s-1; commonsigma = 0.001 um; konAB = 0.05 uM-1.s-1; koffAB = 1 s-1; konAC = 2 uM-1.s-1; koffAC = 1 s-1; konBC = ((4.4 * (10.0 ^ 5.0)) * (10.0 ^  - 6.0)) uM-1.s-1; koffBC = 1 s-1; NA = (6.022 * (10.0 ^ 23.0)) 1
convLtoum3 = (10.0 ^ 15.0) 1; mathematicakonBC = 2 uM-1.s-1; kmem = 0.0024; kfrev = 0.09; kbrev = 0.029; kDydy = 0.0347